Automatic matches of the figure's words to Homo sapiens gene names (unchecked): AHR, GC, IL25, IL16, CCL20, CCL11, EOS, CCL24, CCL26, CCL5, CCL7, CXCL1, CXCL2, CXCL8

Caption: A role for the Th17 pathway in a subset of asthma patients? Accumulating evidence suggests that in addition to the well-accepted Th2 pathway of asthma pathogenesis (left panel), a subset of patients with steroid-refractory disease might have a prominent contribution by Th17 pathway inflammation. In the former, sensitization to respiratory allergens primes a dysregulated Th2 response, perhaps via dysregulated TSLP and IL-33 production by the repiratory epithelium, resulting in the production of IgE-producing antibodies that arm tissue resident or infiltrating mast cells and basophils for hypersensitivity responses to allergen re-exposure. In addition to actions on B cells, the Th2 cytokines IL-4 and IL-13 act on respiratory epithelial cells to stimulate increased mucous production. IL-5 produced by Th2 cells stimulates the increased production and recruitment of eosinophils, which are a principal component of bronchoalveolar lavage (BAL) fluid in patients with active disease. In a subset of patients with refractory disease, Th17 pathway features are found, including elevated neutrophils and IL-17 in BAL. It is therefore possible that many of the Th17 pathway responses stimulated in response to respiratory bacterial or fungal infection (right panel) could be dysregulated in this subset of asthma patients, thereby contributing to disease pathogenesis (reviewed in ref. ()).
Paper: The Th17 Pathway and Inflammatory Diseases of the Intestines, Lungs and Skin. Casey T. Weaver, et al. Annu Rev Pathol. ;8:477-512. PMC3965671, Figure 5
Pathway figure: The Th17 Pathway and Inflammatory Diseases of the Intestines, Lungs and Skin.
